Regulon: RplA regulon
Organism: Escherichia coli K-12 MG1655
Source: RegulonDB 14.5
Regulator type: regulator
Targets: 6 genes (0 activated, 6 repressed, 0 both)
Sequences: binding site in capitals, flanks in lower case

Regulated transcription units and genes:
- rplKAJL-rpoBC: rplK, 50S ribosomal subunit protein L11; rplA, 50S ribosomal subunit protein L1; rplJ, 50S ribosomal subunit protein L10; rplL, 50S ribosomal subunit protein L12; rpoB, RNA polymerase subunit β; rpoC, RNA polymerase subunit β'
    repressor, site gtaaaacgatTTTTTATATCACGGGGAGCCTCTCAGAGGCGTTATTACCcaacttgagg at -38.0 from the first gene; weak evidence (inferred from direct assay; inferred from mutant phenotype). PMID 6354472, 6382263
